MNXR171024: reaction in the MetaNetX namespace

Reaction: cyclic tetraadenylate (MNXM746729) = 2 5'-hydroxy-diadenylate 2',3'-cylic phosphate (MNXM746730)
Mass and charge balanced.

The same reaction in each source database:
- Rhea 58012: cyclic tetraadenylate = 2 5'-hydroxy-diadenylate 2',3'-cylic phosphate
